Relations of Homo sapiens RIOX1 in HumanCyc, through Pathway Commons
These relations were computed from reaction records, so a cited paper may support only one of the underlying steps.

RIOX1 catalyses a step that follows the step catalysed by ABAT [PMID 23103944]; D2HGDH [PMID 15070399, 23103944]; GOT1 [PMID 7460273, 23103944, 27827456]; GOT1L1 [PMID 23103944]; GPT [PMID 1931970, 23103944]; GPT2 [PMID 11863375, 23103944]; IDH1 [PMID 15173171, 23103944]; IDH2 [PMID 11969, 23103944]; L2HGDH [PMID 23103944]; PHPT1 [PMID 10687958, 17200567, 23103944]; PSAT1 [PMID 12633500, 23103944].
RIOX1 controls consumption of 2-oxoglutarate(2-) [PMID 23103944, 29914368].
RIOX1 controls production of (3S)-3-hydroxy-L-histidine residue [PMID 23103944]; succinate(2-) [PMID 23103944, 29914368].